Mifepristone (part 2 of 2)
Homo sapiens, Comparative Toxicogenomics Database, MeSH D015735

- Mifepristone affects the reaction [Hydrocortisone affects the expression of IGF1R mRNA] (PMID 30528684)
- Mifepristone inhibits the reaction [Progesterone results in increased secretion of IGFBP1 protein] (PMID 26604029)
- [Mifepristone co-treated with NFE2L2 protein] inhibits the reaction [Paraquat results in decreased expression of IL10 protein] (PMID 22736252)
- [Mifepristone co-treated with NFE2L2 protein] inhibits the reaction [Paraquat results in increased expression of IL10 mRNA] (PMID 22736252)
- Mifepristone inhibits the reaction [R-1,1,1-trifluoro-4-(5-fluoro-2,3-dihydrobenzofuran-7-yl)-4-methyl-2-(((2-methyl-5-quinolyl)amino)methyl)pentan-2-ol inhibits the reaction [endotoxin, Escherichia coli results in increased secretion of IL12B protein]] (PMID 19422381)
- Mifepristone inhibits the reaction [Hydrocortisone inhibits the reaction [IL1A protein results in increased activity of MMP9 protein]] (PMID 18722610)
- Mifepristone inhibits the reaction [Fluticasone inhibits the reaction [IL1B protein results in increased expression of SELE mRNA]] (PMID 9371735)
- Mifepristone inhibits the reaction [Dydrogesterone results in increased expression of IL4 protein] (PMID 16045524)
- [Mifepristone co-treated with NFE2L2 protein] inhibits the reaction [Paraquat results in increased expression of IL6 mRNA] (PMID 22736252)
- [Mifepristone co-treated with NFE2L2 protein] inhibits the reaction [Paraquat results in increased expression of IL6 protein] (PMID 22736252)
- Mifepristone inhibits the reaction [Dexamethasone results in decreased expression of IL6 mRNA] (PMID 32619553)
- Mifepristone inhibits the reaction [Dydrogesterone results in increased expression of IL6 protein] (PMID 16045524)
- Mifepristone inhibits the reaction [Dexamethasone results in decreased expression of LDLR mRNA] (PMID 32234517)
- Mifepristone inhibits the reaction [Dexamethasone results in decreased expression of LDLR protein] (PMID 32234517)
- Mifepristone inhibits the reaction [Hydrocortisone results in decreased expression of LDLR mRNA] (PMID 31075344)
- Mifepristone inhibits the reaction [Dexamethasone results in increased expression of LEFTY1 mRNA] (PMID 25136773)
- Mifepristone inhibits the reaction [Dexamethasone results in increased expression of MAOA mRNA] (PMID 15946989)
- Mifepristone inhibits the reaction [Dexamethasone results in decreased expression of MAPK1 protein modified form] (PMID 18097517)
- Mifepristone inhibits the reaction [Progesterone promotes the reaction [Estradiol results in increased phosphorylation of MAPK1 protein]] (PMID 15358673)
- Mifepristone inhibits the reaction [Dexamethasone results in decreased expression of MAPK3 protein modified form] (PMID 18097517)
- Mifepristone inhibits the reaction [Progesterone promotes the reaction [Estradiol results in increased phosphorylation of MAPK3 protein]] (PMID 15358673)
- Mifepristone inhibits the reaction [ginsenoside Rg1 results in increased expression of MET protein] (PMID 26115870)
- Mifepristone inhibits the reaction [Dexamethasone results in increased expression of MIR148A mRNA] (PMID 32234517)
- Mifepristone inhibits the reaction [Dexamethasone results in increased expression of MIR17 mRNA] (PMID 34537908)
- Mifepristone inhibits the reaction [ginsenoside Rg1 results in decreased expression of MIR23A mRNA] (PMID 26115870)
- Mifepristone inhibits the reaction [Dexamethasone results in decreased secretion of MMP1 protein] (PMID 15698539)
- Mifepristone inhibits the reaction [Dexamethasone inhibits the reaction [sodium bisulfide results in increased expression of MMP2 mRNA]] (PMID 24722316)
- Mifepristone inhibits the reaction [Dexamethasone inhibits the reaction [sodium bisulfide results in increased expression of MMP2 protein]] (PMID 24722316)
- Mifepristone inhibits the reaction [Dexamethasone results in decreased expression of MMP2 mRNA] (PMID 32619553)
- Mifepristone inhibits the reaction [Dexamethasone results in decreased expression of MMP2 protein] (PMID 32619553)
- Mifepristone inhibits the reaction [Dexamethasone inhibits the reaction [sodium bisulfide results in increased expression of MMP9 mRNA]] (PMID 24722316)
- Mifepristone inhibits the reaction [Dexamethasone inhibits the reaction [sodium bisulfide results in increased expression of MMP9 protein]] (PMID 24722316)
- Mifepristone inhibits the reaction [Tetrachlorodibenzodioxin results in decreased phosphorylation of MTOR protein] (PMID 22266097)
- Mifepristone inhibits the reaction [Dexamethasone results in increased expression of MUC1 protein] (PMID 9949172)
- Mifepristone promotes the reaction [Progesterone affects the expression of NCMAP mRNA] (PMID 22414680)
- [Mifepristone co-treated with NFE2L2 protein] inhibits the reaction [Paraquat results in increased expression of TNF mRNA] (PMID 22736252)
- [Mifepristone co-treated with NFE2L2 protein] inhibits the reaction [Paraquat results in increased expression of TNF protein] (PMID 22736252)
- Mifepristone inhibits the reaction [Progesterone inhibits the reaction [[Estradiol co-treated with TNF protein] results in increased activity of NFKB1 protein]] (PMID 15866594)
- Mifepristone inhibits the reaction [Hydrocortisone results in increased expression of NFKBIA mRNA] (PMID 25763180)
- Mifepristone inhibits the reaction [Progesterone results in increased expression of NME2 mRNA] (PMID 15674352)
- Mifepristone inhibits the reaction [Progesterone results in increased expression of NOS2 mRNA] (PMID 18710710)
- Mifepristone inhibits the reaction [Progesterone results in increased expression of NOS2 protein] (PMID 18710710)
- Mifepristone inhibits the reaction [ginsenoside Re results in increased phosphorylation of NOS3 protein] (PMID 17490654)
- Mifepristone inhibits the reaction [Progesterone promotes the reaction [Estradiol results in increased activity of NOS3 protein]] (PMID 15358673)
- Mifepristone inhibits the reaction [Progesterone results in increased expression of and results in increased phosphorylation of NOS3 protein] (PMID 18710710)
- Mifepristone inhibits the reaction [Progesterone results in increased expression of NOS3 mRNA] (PMID 18710710)
- Mifepristone inhibits the reaction [Progesterone results in increased expression of NOS3 protein] (PMID 15358673)
- Mifepristone inhibits the reaction [Bezafibrate results in increased expression of NPHS1 mRNA] (PMID 16288986)
- Mifepristone inhibits the reaction [pirinixic acid results in increased expression of NPHS1 mRNA] (PMID 16288986)
- Mifepristone binds to and results in increased activity of NR1I2 protein (PMID 16054614)
- Mifepristone inhibits the reaction [Dexamethasone results in increased expression of NR1I3 mRNA] (PMID 16608920)
- Mifepristone analog binds to and results in decreased activity of NR3C1 protein (PMID 16019588)
- Mifepristone binds to and results in decreased activity of NR3C1 protein (PMID 15946989, 16806946, 18722610)
- [Mifepristone binds to and results in decreased activity of NR3C1 protein] which results in decreased susceptibility to Dexamethasone (PMID 24091107)
- Mifepristone inhibits the reaction [Dexamethasone affects the localization of NR3C1 protein] (PMID 34273429)
- Mifepristone inhibits the reaction [Dexamethasone binds to and results in increased activity of NR3C1 protein] (PMID 16608920)
- Mifepristone inhibits the reaction [Dexamethasone results in decreased expression of NR3C1 mRNA] (PMID 19022236)
- Mifepristone inhibits the reaction [Dexamethasone results in increased activity of NR3C1 protein] (PMID 30364229)
- Mifepristone inhibits the reaction [Hydrocortisone affects the localization of NR3C1 protein] (PMID 30528684)
- Mifepristone inhibits the reaction [Hydrocortisone results in increased activity of NR3C1 protein] (PMID 19672399, 26647222, 26778350)
- Mifepristone inhibits the reaction [teriflunomide results in increased activity of NR3C1 protein] (PMID 30364229)
- [Mifepristone co-treated with Dexamethasone] results in decreased expression of PCK1 mRNA (PMID 34273429)
- Mifepristone inhibits the reaction [Dexamethasone results in increased expression of PCK1 protein] (PMID 34273429)
- Mifepristone inhibits the reaction [Progesterone results in increased expression of PER1 mRNA] (PMID 20096720)
- Mifepristone analog binds to and results in decreased activity of PGR protein (PMID 15925510)
- Mifepristone binds to and results in decreased activity of PGR protein (PMID 15811074, 16601080, 16806946)
- Mifepristone inhibits the reaction [16 alpha-ethyl-21-hydroxy-19-nor-4-pregnene-3,20-dione results in increased activity of PGR protein] (PMID 26022396)
- Mifepristone inhibits the reaction [methoxyacetic acid promotes the reaction [Promegestone results in increased activity of PGR protein]] (PMID 15103026)
- Mifepristone inhibits the reaction [Progesterone results in increased expression of PGR protein] (PMID 18262749)
- Mifepristone inhibits the reaction [[Progestins results in increased activity of PGR protein] which results in increased expression of VEGFA] (PMID 15845615)
- Mifepristone promotes the reaction [Progesterone affects the expression of PGR mRNA] (PMID 22414680)
- Mifepristone promotes the reaction [Progesterone affects the expression of PIM1 mRNA] (PMID 22414680)
- Mifepristone inhibits the reaction [Medroxyprogesterone Acetate results in increased expression of PRL mRNA] (PMID 15774544)
- Mifepristone inhibits the reaction [Hydrocortisone results in increased expression of RAP1A mRNA] (PMID 25763180)
- Mifepristone inhibits the reaction [Hydrocortisone results in increased expression of RAPGEF3 mRNA] (PMID 25763180)
- Mifepristone promotes the reaction [Progesterone affects the expression of RASGRP1 mRNA] (PMID 22414680)
- Mifepristone inhibits the reaction [Dexamethasone results in decreased phosphorylation of and affects the localization of RELA protein] (PMID 32619553)
- Mifepristone inhibits the reaction [Medroxyprogesterone Acetate inhibits the reaction [Lipopolysaccharides affects the localization of RELA protein]] (PMID 15358673)
- Mifepristone inhibits the reaction [Hydrocortisone results in decreased expression of SCARB1 mRNA] (PMID 31075344)
- Mifepristone inhibits the reaction [Calcitriol results in increased expression of SEMA3B protein] (PMID 21933904)
- Mifepristone inhibits the reaction [Progesterone results in increased expression of SEMA3B protein] (PMID 21933904)
- SEMA3B protein results in increased susceptibility to Mifepristone (PMID 21933904)
- Mifepristone inhibits the reaction [Calcitriol results in increased expression of SEMA3F protein] (PMID 21933904)
- Mifepristone inhibits the reaction [Progesterone results in increased expression of SEMA3F protein] (PMID 21933904)
- SEMA3F protein results in increased susceptibility to Mifepristone (PMID 21933904)
- Mifepristone inhibits the reaction [Hydrocortisone results in decreased expression of SF1 mRNA] (PMID 34454011)
- Mifepristone inhibits the reaction [Dexamethasone results in increased expression of SGK1 mRNA] (PMID 17690134)
- Mifepristone promotes the reaction [Progesterone affects the expression of SLCO2A1 mRNA] (PMID 22414680)
- Mifepristone inhibits the reaction [Dexamethasone results in decreased expression of SNAI1 protein] (PMID 32619553)
- [Mifepristone co-treated with TNF protein] results in increased expression of SOD2 mRNA (PMID 9038369)
- Mifepristone inhibits the reaction [Dexamethasone inhibits the reaction [TNF protein results in increased expression of SOD2 mRNA]] (PMID 9038369)
- Mifepristone inhibits the reaction [Dexamethasone results in decreased expression of SQSTM1 protein] (PMID 33359579)
- Mifepristone inhibits the reaction [Hydrocortisone results in decreased expression of STAR mRNA] (PMID 30528684)
- Mifepristone inhibits the reaction [Progesterone results in increased expression of SULT1E1 mRNA] (PMID 22414680)
- Mifepristone inhibits the reaction [Progesterone results in increased expression of SULT1E1 protein] (PMID 22414680)
- Mifepristone inhibits the reaction [Dexamethasone results in increased expression of TAT mRNA] (PMID 19022236, 35589016)
- Mifepristone binds to and results in decreased activity of THRA protein (PMID 25752796)
- Mifepristone inhibits the reaction [[diethyl phthalate co-treated with Lipopolysaccharides] results in decreased expression of TNF protein] (PMID 36113621)
- Mifepristone inhibits the reaction [Dydrogesterone results in decreased expression of TNF protein] (PMID 16045524)
- Mifepristone inhibits the reaction [[perfluorooctane sulfonic acid co-treated with Lipopolysaccharides] results in decreased expression of TNF protein] (PMID 36113621)
- Mifepristone inhibits the reaction [Progesterone results in increased expression of TRIM22 mRNA] (PMID 37009741)
- [Mifepristone co-treated with Dexamethasone] results in decreased expression of TSC22D3 mRNA (PMID 34273429)
- Mifepristone inhibits the reaction [Hydrocortisone results in increased expression of TSC22D3 mRNA] (PMID 25763180)
- Mifepristone inhibits the reaction [Medroxyprogesterone Acetate inhibits the reaction [Lipopolysaccharides results in increased expression of VCAM1 protein]] (PMID 15358673)
- Mifepristone inhibits the reaction [Progesterone inhibits the reaction [Lipopolysaccharides results in increased expression of VCAM1 protein]] (PMID 15358673)
- Mifepristone inhibits the reaction [Dexamethasone results in decreased expression of VEGFA mRNA] (PMID 32619553)
- Mifepristone inhibits the reaction [Medroxyprogesterone Acetate results in increased expression of VEGFA mRNA] (PMID 15860260)
- Mifepristone inhibits the reaction [Progestins results in increased expression of VEGFA mRNA] (PMID 15860260)
- Mifepristone inhibits the reaction [Dexamethasone results in decreased expression of VIM mRNA] (PMID 32619553)
- Mifepristone inhibits the reaction [Dexamethasone results in decreased expression of VIM protein] (PMID 32619553)
- Mifepristone inhibits the reaction [Hydrocortisone results in increased expression of VWF mRNA] (PMID 25763180)

Effects on cell and tissue processes:
- Mifepristone inhibits the reaction [Dexamethasone inhibits the reaction [Dactinomycin results in increased apoptotic DNA fragmentation]], in Stomach, Cell Line, Tumor (PMID 9326359)
- Mifepristone inhibits the reaction [Dexamethasone results in increased apoptotic DNA fragmentation], in Bone Marrow Cells, Cell Line, Tumor (PMID 21244764)
- Mifepristone inhibits the reaction [Beclomethasone results in increased apoptotic process], in Eosinophils (PMID 11040338)
- Mifepristone inhibits the reaction [Budesonide results in increased apoptotic process], in Eosinophils (PMID 11040338)
- Mifepristone inhibits the reaction [Dexamethasone inhibits the reaction [Dactinomycin results in increased apoptotic process]], in Stomach, Cell Line, Tumor (PMID 9326359)
- Mifepristone inhibits the reaction [Dexamethasone inhibits the reaction [TNFSF10 protein results in increased apoptotic process]], in Thymus Gland, Tumor Cells, Cultured (PMID 17070682)
- Mifepristone inhibits the reaction [Dexamethasone results in increased apoptotic process], in Bone Marrow Cells, Cell Line, Tumor (PMID 21244764)
- Mifepristone inhibits the reaction [Dexamethasone results in increased apoptotic process], in Eosinophils (PMID 11040338)
- Mifepristone inhibits the reaction [Fluticasone results in increased apoptotic process], in Eosinophils (PMID 11040338)
- Mifepristone inhibits the reaction [Mometasone Furoate results in decreased apoptotic process], in Neutrophils (PMID 12127907)
- Mifepristone inhibits the reaction [Mometasone Furoate results in increased apoptotic process], in Eosinophils (PMID 12127907)
- Mifepristone inhibits the reaction [Progesterone results in increased apoptotic process], in MCF-7 Cells (PMID 37009741)
- Mifepristone inhibits the reaction [Rifampin inhibits the reaction [FAS protein results in increased apoptotic process]], in T-Lymphocytes (PMID 12645856)
- [Mifepristone results in decreased activity of NR3C1 protein] inhibits the reaction [Rifampin inhibits the reaction [FAS protein results in increased apoptotic process]], in Jurkat Cells (PMID 11958592)
- Mifepristone results in increased apoptotic process, in Prostate, Cell Line, Tumor (PMID 16638347)
- Mifepristone inhibits the reaction [Dexamethasone promotes the reaction [C5 protein results in increased cell chemotaxis]], in Monocytes, Cells, Cultured (PMID 7766432)
- Mifepristone results in decreased cell cycle, in Ovary, Cell Line, Tumor (PMID 17545545)
- Mifepristone promotes the reaction [Etoposide results in decreased cell growth], in Hep G2 Cells (PMID 30217652)
- Mifepristone results in increased cell growth, in Hep G2 Cells (PMID 30217652)
- Mifepristone inhibits the reaction [Hydrocortisone results in decreased cell migration], in Brain, Microvessels, Endothelial Cells, Cell Line, Transformed (PMID 25763180)
- Mifepristone inhibits the reaction [Dexamethasone results in decreased cell population proliferation], in CD4-Positive T-Lymphocytes (PMID 20363256)
- Mifepristone inhibits the reaction [Progesterone results in increased cell population proliferation], in Breast, Epithelial Cells, Cell Line, Tumor (PMID 16326432)
- Mifepristone inhibits the reaction [rimexolone results in decreased cell population proliferation], in CD4-Positive T-Lymphocytes (PMID 20363256)
- Mifepristone results in decreased cell population proliferation, in Mammary Glands, Human, Cell Line (PMID 2683973)
- Mifepristone results in decreased cell population proliferation, in Ovary, Cell Line, Tumor (PMID 16525653, 17545545)
- Mifepristone results in decreased cell population proliferation, in Prostate, Cell Line, Tumor (PMID 16638347)
- Mifepristone results in decreased cell population proliferation, in Ovary, Tissues (PMID 17545545)
- Mifepristone results in decreased cell population proliferation, in Mammary Glands, Human, Epithelial Cells (PMID 18579510)
- Mifepristone inhibits the reaction [Progesterone results in decreased cellular metabolic process], in MCF-7 Cells (PMID 37009741)
- Mifepristone inhibits the reaction [Dexamethasone results in increased fat cell differentiation], in Adipocytes (PMID 24418828)
- Mifepristone inhibits the reaction [Dexamethasone results in increased fat cell differentiation], in Cells, Cultured (PMID 24418828)
- Mifepristone inhibits the reaction [[Dexamethasone affects fatty acid transport] results in increased uptake of [Oleic Acid co-treated with Palmitic Acid]], in Hep G2 Cells (PMID 35589016)
- Mifepristone inhibits the reaction [[Dexamethasone affects fatty acid transport] which results in increased uptake of 4,4-difluoro-5,7-dimethyl-4-bora-3a,4a-diaza-s-indacene-3-hexadecanoic acid], in Hep G2 Cells (PMID 35589016)
- Mifepristone inhibits the reaction [Dexamethasone results in increased lipid biosynthetic process], in Thigh, Adult Stem Cells, Cells, Cultured (PMID 27003841)
- Mifepristone inhibits the reaction [Dexamethasone results in increased lipid biosynthetic process], in Abdomen, Adult Stem Cells, Cells, Cultured (PMID 27003841)
- [Mifepristone co-treated with NFE2L2 protein] inhibits the reaction [Paraquat results in increased lipid catabolic process], in Lung, Cell Line, Tumor (PMID 22736252)
- Mifepristone inhibits the reaction [Dexamethasone results in increased lipid droplet formation], in Hep G2 Cells (PMID 35589016)
- Mifepristone inhibits the reaction [Dexamethasone results in increased negative regulation of cell migration], in Pancreas, Cell Line, Tumor (PMID 32619553)
- Mifepristone inhibits the reaction [Dexamethasone results in increased negative regulation of cell population proliferation], in Pancreas, Cell Line, Tumor (PMID 32619553)
- Mifepristone inhibits the reaction [Dexamethasone results in increased negative regulation of epithelial to mesenchymal transition], in Pancreas, Cell Line, Tumor (PMID 32619553)
- Mifepristone inhibits the reaction [Dexamethasone results in increased negative regulation of epithelial to mesenchymal transition], in Pancreas, Cell Line, Tumor, Heterografts (PMID 32619553)
- [Mifepristone co-treated with Rosiglitazone co-treated with 1-Methyl-3-isobutylxanthine co-treated with INS protein] results in increased negative regulation of fat cell differentiation, in Subcutaneous Fat, Stem Cells, Cells, Cultured (PMID 29782964)
- Mifepristone inhibits the reaction [Dexamethasone results in increased negative regulation of I-kappaB kinase/NF-kappaB signaling], in Pancreas, Cell Line, Tumor (PMID 32619553)
- Mifepristone inhibits the reaction [Dexamethasone results in increased negative regulation of protein localization to nucleus], in Pancreas, Cell Line, Tumor (PMID 32619553)
- Mifepristone inhibits the reaction [[Dexamethasone results in increased negative regulation of protein localization to nucleus] which affects the localization of RELA protein], in Pancreas, Cell Line, Tumor (PMID 32619553)
- Mifepristone inhibits the reaction [[Dexamethasone results in increased negative regulation of protein localization to nucleus] which affects the localization of RELA protein modified form], in Pancreas, Cell Line, Tumor (PMID 32619553)
- Mifepristone inhibits the reaction [[Corticosterone co-treated with Rosiglitazone co-treated with 1-Methyl-3-isobutylxanthine co-treated with INS protein] results in increased positive regulation of lipid storage], in Subcutaneous Fat, Stem Cells, Cells, Cultured (PMID 29782964)
- Mifepristone inhibits the reaction [[dexamethasone 21-phosphate co-treated with Rosiglitazone co-treated with 1-Methyl-3-isobutylxanthine co-treated with INS protein] results in increased positive regulation of lipid storage], in Subcutaneous Fat, Stem Cells, Cells, Cultured (PMID 29782964)
- Mifepristone inhibits the reaction [[Dexamethasone co-treated with Rosiglitazone co-treated with 1-Methyl-3-isobutylxanthine co-treated with INS protein] results in increased positive regulation of lipid storage], in Subcutaneous Fat, Stem Cells, Cells, Cultured (PMID 29782964)
- Mifepristone inhibits the reaction [[Melengestrol Acetate co-treated with Rosiglitazone co-treated with 1-Methyl-3-isobutylxanthine co-treated with INS protein] results in increased positive regulation of lipid storage], in Subcutaneous Fat, Stem Cells, Cells, Cultured (PMID 29782964)
- Mifepristone inhibits the reaction [[Prednisone co-treated with Rosiglitazone co-treated with 1-Methyl-3-isobutylxanthine co-treated with INS protein] results in increased positive regulation of lipid storage], in Subcutaneous Fat, Stem Cells, Cells, Cultured (PMID 29782964)
- Mifepristone inhibits the reaction [[Triamcinolone co-treated with Rosiglitazone co-treated with 1-Methyl-3-isobutylxanthine co-treated with INS protein] results in increased positive regulation of lipid storage], in Subcutaneous Fat, Stem Cells, Cells, Cultured (PMID 29782964)
- Mifepristone inhibits the reaction [Dexamethasone results in increased positive regulation of protein import into nucleus], in Pancreas, Cell Line, Tumor (PMID 32619553)
- Mifepristone inhibits the reaction [[Dexamethasone results in increased positive regulation of protein import into nucleus] which affects the localization of NR3C1 protein], in Pancreas, Cell Line, Tumor (PMID 32619553)
- Mifepristone results in decreased progesterone receptor signaling pathway, in Osteoblasts, Cell Line, Tumor (PMID 26022396)
- Mifepristone inhibits the reaction [[Dexamethasone affects protein import into nucleus] which results in decreased import of NR3C1 protein], in HeLa Cells (PMID 34273429)
- Mifepristone inhibits the reaction [Dexamethasone results in increased protein lipidation], in Hepatocytes, Cell Line (PMID 33359579)
- Mifepristone inhibits the reaction [Dexamethasone affects regulation of mitochondrial membrane potential], in Bone Marrow Cells, Cell Line, Tumor (PMID 21244764)
- Mifepristone inhibits the reaction [Dexamethasone inhibits the reaction [TNFSF10 protein affects regulation of mitochondrial membrane potential]], in Thymus Gland, Tumor Cells, Cultured (PMID 17070682)
- Mifepristone results in decreased response to dexamethasone, in Pancreas, Cell Line, Tumor, Heterografts (PMID 32619553)
- Mifepristone affects the reaction [Potassium Chloride results in increased vasoconstriction], in Umbilical Arteries (PMID 21757059)
- Mifepristone affects the reaction [Serotonin results in increased vasoconstriction], in Umbilical Arteries (PMID 21757059)
- Mifepristone results in increased vasodilation, in Umbilical Arteries (PMID 21757059)
